A compound

[Properties]
- Formula: C11H7BrN2
- Exact mass: 245.9793
- Mol weight: 247.0907

Name of this compound: Eudistomin N
KEGG compound C17169

[Cross-references]
- CAS: 59444-69-8
- PubChem: 96023610
- ChEBI: 80957
- NIKKAJI: J128.344H
